# Cdk5-c-Abl-Cables complex
Organism: Mus musculus
Source: CORUM 5.0

Subunits:
- Abl1
- Cables1
- Cdk5